1-aci-nitro-2-(4-hydroxyphenyl)ethane (cpd36001) in ModelSEED biochemistry

formula C8H9NO3, charge 0, mass 167.164; SMILES O=[N+]([O-])CCc1ccc(O)cc1; InChIKey VUBNQBXWQVHBLU-UHFFFAOYSA-N

MetaCyc CPD-20050

Formed in:
- O2 + (E)-4-Hydroxyphenylacetaldehyde-oxime + Reduced flavin <=> H2O + H+ + Flavin + 1-aci-nitro-2-(4-hydroxyphenyl)ethane (rxn44086)
Consumed in:
- GSH + 1-aci-nitro-2-(4-hydroxyphenyl)ethane <=> H2O + (E)-1-(glutathion-S-yl)-N-hydroxy-2-(4-hydroxyphenyl)ethan-1-imine (rxn42136)